Automatic matches of the figure's words to Homo sapiens gene names (unchecked): ADH4, ADFN, ATF1, GDNF, ATF2, ADH1B, ADH1C, ADH5, ADH7, ST3GAL5, CD151, ADH1A, RPS19BP1, DDX39B, DDX39A, SLC7A9, PRRC2A

Caption: The main metabolic pathway involved in the production of aroma compounds. PDC1, PDC5, and PDC6 genes coding pyruvate decarboxylase; ALD4, ALD5, and ALD6 genes coding aldehyde dehydrogenase; ADH1, ADH2, ADH3, ADH4, and ADH5 genes coding alcohol dehydrogenase; ATF1 and ATF2 genes coding alcohol acetyl transferase; ILV2, ILV3, and ILV5 genes coding acetolactate synthase; AR03 and AR010 genes coding phenyl pyruvate and phenyl acetaldehyde; SFA1 synonyms of ADH5; BAT1 and BAT2 gene coding the mitochondrial-targeting signal.
Paper: Yeast Interactions and Molecular Mechanisms in Wine Fermentation: A Comprehensive Review. Francesca Comitini, et al. Int J Mol Sci. 2021 Jul;22(14):7754. PMC8307806, F2
Pathway figure: Yeast Interactions and Molecular Mechanisms in Wine Fermentation: A Comprehensive Review
